TRAPPC3: pathway-derived functional interactions
Reactome functional interaction network. Organism: Homo sapiens.

TRAPPC3 acts on [catalysis, same complex, shared input] RAB1A.
TRAPPC3 acts on [catalysis] CHM, CHML, GDI1, GDI2.
TRAPPC3 is acted on by [catalysis] CSNK1D.
TRAPPC3 is functionally linked, without direction, to [same complex, shared input] AREG, CD59, CNIH1, CNIH2, CNIH3, COL7A1, CTSC, CTSZ, F5, F8, FOLR1, GOLGA2, GORASP1, GOSR2, GRIA1, LMAN1, MCFD2, SEC13, SEC22B, SEC23A, SEC23IP, SEC24A, SEC24B, SEC24C, SEC24D, SEC31A, SERPINA1, STX5, TGFA, TMED10, TMED2, USO1.
TRAPPC3 is functionally linked, without direction, to [same complex] TRAPPC1, TRAPPC10, TRAPPC11, TRAPPC12, TRAPPC13, TRAPPC2B, TRAPPC2L, TRAPPC4, TRAPPC5, TRAPPC6A, TRAPPC6B, TRAPPC8, TRAPPC9.